# SYT11
Organism: Homo sapiens
Identifier: Q9BT88
Protein name: Synaptotagmin-11

Regulation collected from pathway and interaction resources:
- PRKN (E3 ubiquitin-protein ligase parkin) inhibits SYT11 [HPRD, Lit-BM-17, SIGNOR, SPIKE; PMID 12925569, 15194120]
- CSNK1A1 (Casein kinase I isoform alpha) acts on SYT11 [PhosphoPoint, SPIKE; PMID 12062430]
- AR (Androgen receptor) regulates transcription of SYT11 [HTRIdb; PMID 20610535]
- YY1 (Transcriptional repressor protein YY1) induces transcription of SYT11 [ExTRI, NTNU.Curated; PMID 17192956]
- Binding partners, no direction known: APPBP2 [HPRD, IntAct, SPIKE; PMID 16189514, 19060904]; SGTA [HuRI, IntAct; PMID 21516116, 25416956, 32296183]

Intercellular roles and location: intracellular, transmembrane, transmembrane predicted